Organism: Homo sapiens
Source: CellPhoneDB v5

Ligand -> receptor pairs (+ joins subunits):
1. BTC -> ERBB3 (ligand-receptor)
2. BTC -> ERBB4 (ligand-receptor)

Ligand-side genes: BTC (Probetacellulin)
Receptor genes: ERBB3 (Receptor tyrosine-protein kinase erbB-3); ERBB4 (Receptor tyrosine-protein kinase erbB-4)

Signalling family: Signaling by Betacellulin